Decoupling of receptor and downstream signals in the Akt pathway by its low-pass filter characteristics (CellML model, repository ModelEngineering/ExplorerSB)

Publication: PMID 20664065

This CellML represents the EGFR-inhibited Akt Pathway model from the original publication (EGF has been set to 30 and the inhibitor to 15). The model runs in both COR and OpenCell to replicate the published results. The units have been checked and they are consistent.
ABSTRACT: In cellular signal transduction, the information in an external stimulus is encoded in temporal patterns in the activities of signaling molecules; for example, pulses of a stimulus may produce an increasing response or may produce pulsatile responses in the signaling molecules. Here, we show how the Akt pathway, which is involved in cell growth, specifically transmits temporal information contained in upstream signals to downstream effectors. We modeled the epidermal growth factor (EGF)-dependent Akt pathway in PC12 cells on the basis of experimental results. We obtained counterintuitive results indicating that the sizes of the peak amplitudes of receptor and downstream effector phosphorylation were decoupled; weak, sustained EGF receptor (EGFR) phosphorylation, rather than strong, transient phosphorylation, strongly induced phosphorylation of the ribosomal protein S6, a molecule downstream of Akt. Using frequency response analysis, we found that a three-component Akt pathway exhibited the property of a low-pass filter and that this property could explain decoupling of the peak amplitudes of receptor phosphorylation and that of downstream effectors. Furthermore, we found that lapatinib, an EGFR inhibitor used as an anticancer drug, converted strong, transient Akt phosphorylation into weak, sustained Akt phosphorylation, and, because of the low-pass filter characteristics of the Akt pathway, this led to stronger S6 phosphorylation than occurred in the absence of the inhibitor. Thus, an EGFR inhibitor can potentially act as a downstream activator of some effectors.
The original paper reference is cited below:
Decoupling of receptor and downstream signals in the Akt pathway by its low-pass filter characteristics, Fujita KA, Toyoshima Y, Uda S, Ozaki Y, Kubota H, and Kuroda S, 2009, Science Signaling, 3, issue 132. PubMed ID: 20664065

Component EGF
  values: EGF = 30
Component inhibitor
  values: inhibitor = 15
Component pro_EGFR
  values: pro_EGFR = 0.000681902
Component EGFR
  values: EGFR = 68190
  d(EGFR)/dtime = EGF_binding_kb * EGF_EGFR + inhibitor_binding_kb * EGFR_i + EGFR_turnover * (pro_EGFR - EGFR) - (EGF_binding_kf * EGF * EGFR + inhibitor_binding_kf * inhibitor * EGFR)
Component EGF_EGFR
  values: EGF_EGFR = 0
  d(EGF_EGFR)/dtime = EGF_binding_kf * EGF * EGFR + inhibitor_binding_kb * EGF_EGFR_i - (EGF_binding_kb * EGF_EGFR + inhibitor_binding_kf * inhibitor * EGF_EGFR + k1_EGFR_phosphorylation * EGF_EGFR)
Component EGFR_i
  values: EGFR_i = 0
  d(EGFR_i)/dtime = EGF_binding_kb * EGF_EGFR_i + inhibitor_binding_kf * inhibitor * EGFR - (EGF_binding_kf * EGF * EGFR_i + inhibitor_binding_kb * EGFR_i + EGFR_turnover * EGFR_i)
Component EGF_EGFR_i
  values: EGF_EGFR_i = 0
  d(EGF_EGFR_i)/dtime = EGF_binding_kf * EGF * EGFR_i + inhibitor_binding_kf * inhibitor * EGF_EGFR - (EGF_binding_kb * EGF_EGFR_i + inhibitor_binding_kb * EGF_EGFR_i)
Component pEGFR
  values: pEGFR = 0
  d(pEGFR)/dtime = k1_EGFR_phosphorylation * EGF_EGFR + k1_Akt_phosphorylation * pEGFR_Akt + k2_pEGFR_Akt * pEGFR_Akt - (k1_pEGFR_degradation * pEGFR + k1_pEGFR_Akt * pEGFR * Akt)
Component pEGFR_Akt
  values: pEGFR_Akt = 0
  d(pEGFR_Akt)/dtime = k1_pEGFR_Akt * pEGFR * Akt - (k2_pEGFR_Akt * pEGFR_Akt + k1_Akt_phosphorylation * pEGFR_Akt)
Component Akt
  values: Akt = 0.043309
  d(Akt)/dtime = k2_pEGFR_Akt * pEGFR_Akt + k1_pAkt_dephosphorylation * pAkt - k1_pEGFR_Akt * pEGFR * Akt
Component pAkt
  values: pAkt = 0
  d(pAkt)/dtime = k1_Akt_phosphorylation * pEGFR_Akt + k2_pAkt_S6 * pAkt_S6 + k1_S6_phosphorylation * pAkt_S6 - (k1_pAkt_dephosphorylation * pAkt + k1_pAkt_S6 * pAkt * S6)
Component pAkt_S6
  values: pAkt_S6 = 0
  d(pAkt_S6)/dtime = k1_pAkt_S6 * pAkt * S6 - (k2_pAkt_S6 * pAkt_S6 + k1_S6_phosphorylation * pAkt_S6)
Component S6
  values: S6 = 3.54317
  d(S6)/dtime = k2_pAkt_S6 * pAkt_S6 + k1_pS6_dephosphorylation * pS6 - k1_pAkt_S6 * pAkt * S6
Component pS6
  values: pS6 = 0
  d(pS6)/dtime = k1_S6_phosphorylation * pAkt_S6 - k1_pS6_dephosphorylation * pS6
Component pEGFR_total
  values: pEGFR_scalefactor = 0.000181735
  pEGFR_total = (pEGFR + pEGFR_Akt) * pEGFR_scalefactor
Component pAkt_total
  values: pAkt_scalefactor = 60.0588
  pAkt_total = (pAkt + pAkt_S6) * pAkt_scalefactor
Component pS6_total
  values: pS6_scalefactor = 49886.2
  pS6_total = pS6 * pS6_scalefactor
Component model_parameters
  values: EGF_binding_kb = 0.040749 first order rate constant, EGF_binding_kf = 0.00673816 first order rate constant, inhibitor_binding_kb = 5.25097e-05 first order rate constant, inhibitor_binding_kf = 2.43466e-05 first order rate constant, EGFR_turnover = 0.000106386 first order rate constant, k1_S6_phosphorylation = 0.00121498 first order rate constant, k1_pS6_dephosphorylation = 0.00113102 first order rate constant, k1_pAkt_S6 = 2.10189e-06 first order rate constant, k2_pAkt_S6 = 5.1794e-15 first order rate constant, k1_Akt_phosphorylation = 0.0305684 first order rate constant, k1_pAkt_dephosphorylation = 0.0327962 first order rate constant, k1_pEGFR_Akt = 1.5543e-05 first order rate constant, k2_pEGFR_Akt = 0.00517473 first order rate constant, k1_pEGFR_degradation = 0.0997194 first order rate constant, k1_EGFR_phosphorylation = 0.0192391 first order rate constant